CCDC91 (coiled-coil domain containing 91)
Signalling relations curated in SPIKE. Organism: Homo sapiens.

- Upstream: MYC inhibits (-) CCDC91 by transcription regulation. MYC putative target genes [Zeller 2006, PMID 17093053]
- Interacts with: TESC (Y2H) [PMID 16189514, 17145710]; EWSR1 (Y2H) [PMID 16189514, 17145710]